OptFlux repository model iTO977: N-Glycan biosynthesis
Organism: Saccharomyces cerevisiae S288C
2 reactions and 2 genes.

1. Dolichyl-diphosphate phosphohydrolase (CAX4), EC 3.6.1.43
   D-serine <-> phosphate_H3O4P + dolichyl phosphate  (cytoplasm)
   Genes: CAX4

2. UDPglucose:dolichyl-phosphate beta-D-glucosyltransferase (ALG5), EC 2.4.1.117
   UDP-glucose_C15H24N2O17P2 + dolichyl phosphate -> UDP_C9H14N2O12P2 + dolichyl beta-D-glucosyl phosphate  (cytoplasm)
   Genes: ALG5